polyisoprenoid biosynthesis

Organisms with evidence: Arabidopsis thaliana
Source: PlantCyc 17.0

Reaction steps:
1. geranyl pyrophosphate + 3-methylbut-3-en-1-yl pyrophosphate => (2E,6E)-farnesyl pyrophosphate + pyrophosphate (EC 2.5.1.10; FPPSYN-RXN)
   enzyme: geranyltranstransferase [Arabidopsis thaliana], encoded by FPS1 (AT5G47770); evidence: PMID 8631820, 7858223. Note: The Arabidopsis thaliana gene FPS1 was shown to complement the mutant phenotype of the Saccharomyces cerevisiae mutant strain CC25 which bears a leaky mutation (erg20) preventing the condensation of GPP with IPP to form FPP, resulting in a lethal phenotype. The complementation experiment therefore demonstrates the ability of FPS to catalyze the conversion of GPP into FPP. Moreover, the Arabidopsis gene was also able to complement another S. cerevisiae mutant strain (DD163) where the FPP synthase gene was fully disrupted, showing that the FPS1 catalyzes both IPP condensation steps.
   enzyme: farnesyl pyrophosphate synthase [Capsicum annuum], encoded by GGPS1-C; located in plastid; evidence: PMID 1303794, 7888631. Note: The enzyme was isolated by affinity chromatography and purified to homogeneity from Capsicum chromoplasts. It is a homodimeric enzyme. In chromoplasts, this protein behaves as an integral component of the phytoene synthase complex involved in superpathway of carotenoid biosynthesis in plants. The enzyme is devoid of isopentenyl pyrophosphate isomerase activity.
   enzyme: farnesyl diphosphate synthase [Solanum lycopersicum], encoded by LeFPS1 (SGN-U313326); evidence: PMID 10938353. Note: A cDNA was isolated from young tomato (Solanum lycopersicum) fruits. The cDNA was cloned and expressed in Escherichia coli where it was tested for farnesyl pyrophosphate synthetase activity in the prescence of geranyl diphosphate and isopentenyl diphosphate. The enzyme catalyzed the formation of farnesol. The molecular weight was determined at 39 kDa. This enzyme is involved in sterol and sesuiterperpene synthesis.
   enzyme: farnesyl diphosphate synthase [Ginkgo biloba], encoded by FPS; evidence: PMID 15528989. Note: The Ginkgo biloba gene FPS was shown to complement the mutant phenotype of the Saccharomyces cerevisiae mutant strain CC25 which bears a leaky mutation (erg20) preventing the condensation of GPP with IPP to form FPP, resulting in a lethal phenotype. The complementation experiment therefore demonstrates the ability of FPS to catalyze the conversion of GPP into FPP. Although it is postulated that the enzyme also catalyzes EC reaction 2.5.1.1, this has not been experimentally proven. The protein was postulated to be cytosolic.
   enzyme: farnesyl pyrophosphate synthase [Hevea brasiliensis], encoded by hbgg; evidence: PMID 12531482. Note: A cDNA of Hevea brasiliensis (hggp) was shown to encode for a protein with geranylgeranyl diphosphate synthase activity (GGPP synthase). The protein, expressed in E.coli and purified, has a broad pH profile with a wide optimum range around 8-9. The enzyme is inactive when assayed in metal-free buffer, and the activity is recovered upon addition of Mg2+ or Mn2+ to the reaction mixture (optima: 5 mM and 0.1 mM, respectively). The enzyme is predicted to be targeted to the chloroplast although this assertion has not been experimentally verified.
   enzyme: geranyltranstransferase [Arabidopsis thaliana], encoded by FPS2 (AT4G17190); evidence: PMID 8631820
2. (2E,6E)-farnesyl pyrophosphate + 3-methylbut-3-en-1-yl pyrophosphate => 2-cis,6-trans,10-trans-geranylgeranyl pyrophosphate + pyrophosphate (EC 2.5.1; RXN0-5180)
   no enzyme is linked to this step in the database
3. a di-trans, poly-cis-polyisoprenyl pyrophosphate + 3-methylbut-3-en-1-yl pyrophosphate => pyrophosphate + a di-trans, poly-cis-polyisoprenyl pyrophosphate (EC 2.5.1; UPPSYN-RXN)
   no enzyme is linked to this step in the database
   follows step 1
4. an all-trans-polyisoprenyl pyrophosphate + 3-methylbut-3-en-1-yl pyrophosphate => an all-trans-polyisoprenyl pyrophosphate + pyrophosphate (EC 2.5.1; OPPSYN-RXN)
   enzyme: solanesyl pyrophosphate synthase [Arabidopsis thaliana], encoded by SPS1 (AT1G78510); located in endoplasmic reticulum; evidence: PMID 12437513, 15653808, 15784989. Note: The Arabidopsis thaliana SPS1 gene was shown to encode a protein with polyprenyl diphosphate synthase activity [PMID 12437513, 15653808]. This was assessed both by phenotypical complementation of the Schizosaccharomyces pombe mutant strain Δdps1 and Δdls1 (note that the recombinant protein was a 45-aminoacid mitochondrial targeting signal from Ppt1, which is known to be located in the mitochondria) and the purification and assay of a recombinant form of the protein. In the latter experiment, it was shown that the enzyme can use FPP or GGPP as substrate and catalyzes the formation of a variety of polyprenyl diphosphate products ranging from C25 (geranylgeranyl pyrophosphate) to C45 (all-trans-nonaprenyl diphosphate) (SPP) but the majority is released as SPP especially when GGPP is used as the substrate. Further enzyme characterization demonstrated that GGPP is preferred as a substrate over FPP. Arabidopsis thaliana possesses two isozymes that catalyze the same reaction. SPS2 supplies the precursor of the plastoquinone side-chain, while SPS1 contributes to the biosynthesis of the ubiquinone side-chain.
   enzyme: solanesyl diphosphate synthase [Arabidopsis thaliana], encoded by SPS2 (AT1G17050); located in chloroplast; evidence: PMID 15653808, 12437513, 15784989. Note: The Arabidopsis thaliana SPS2 gene was shown to encode a protein with polyprenyl diphosphate synthase activity. This was assessed by phenotypical complementation of the Schizosaccharomyces pombe mutant strains Δdps1 and Δdls1 (note that the recombinant protein was a 45-aminoacid mitochondrial targeting signal from Ppt1, which is known to be located in the mitochondria) and the purification and assay of a recombinant form of the protein. Arabidopsis thaliana possesses two isozymes that catalyze the same reaction. SPS2 supplies the precursor of the plastoquinone side-chain, while SPS1 contributes to the biosynthesis of the ubiquinone side-chain. Characterization of the enzyme in vitro shows that SPS2 can use FPP or GGPP as substrates and catalyzes the formation of a variety of polyprenyl diphosphate products ranging from C25 (geranylgeranyl pyrophosphate) to C45 (all-trans-nonaprenyl diphosphate) (SPP) but the majority is released as SPP, especially when GGPP is used as the substrate. GGPP is the preferred substrate over FPP for SPS2 and SPS1
   follows step 1

Genes (8): FPS1, GGPS1-C, LeFPS1, FPS, hbgg, FPS2, SPS1, SPS2

Identifier: PWYQT-4449
Pathway class: Cofactor, Carrier, and Vitamin Biosynthesis
Linked pathways: geranyl pyrophosphate -> geranyl pyrophosphate biosynthesis; all-trans-nonaprenyl diphosphate -> plastoquinol-9 biosynthesis I
References: PMID 10764783, 15653808, 12437513, 10803889

Summary:
General Information: Polyisoprenoid alcohols, such as polyisoprenols, are ubiquitous (even though they can be minor components) in membranes of most living organisms from bacteria, plants and mammals. They are hydrophobic linear polymers, consisting of up to twenty isoprene residues or a hundred carbon atoms (or many more in plants especially), linked head-to-tail, with a hydroxy group at one end (α-residue) and a hydrogen atom at the other (ω-end). In, polyprenols the α-residue has a double bond, which distinguishes them from the a dolichols (or dihydropolyprenols) where the double bond in the α-residue is hydroxylated. Polyisoprenoid alcohols are further differentiated by the geometrical configuration of the double bonds into three subgroups: (i) ω-di-trans-poly-cis-α, ω-tri-trans-poly-cis-α (rubber) (both subgroups are represented by the a cis,trans-polyisoprenyl diphosphate branch of this pathway), and ω-all-trans-α (an all-trans-polyisoprenyl diphosphate branch). For many years, it was assumed that polyprenols were only present in bacteria and plants, especially photosynthetic tissues, whereas dolichols were found in mammals or yeasts, but it is now known that dolichols can also occur at low levels in bacteria and plants and polyprenols in animal cells. Within a given species, components of one chain-length may predominate, but other homologues are usually present. The chain length of the main polyisoprenoid alcohols varies from 11 isoprene units in eubacteria, to 16 or 17 in Drosophila, 15 and 16 in yeasts, 19 in hamsters and 20 in pigs and humans. In plants, the range is from 8 to 22 units, but some species of plant have an additional class of polyprenols with up to 5000 units (rubbers [PMID 10803889]). In tissues, polyisoprenoid alcohols can be present in the free form, esterified with acetate or fatty acids, phosphorylated or monoglycosylated phosphorylated (various forms), depending on species and tissue. In Arabidopsis and many other higher plants, one of the most common trans-polyisoprenol is all-trans-nonaprenyl diphosphate, which contains nine isoprene units and is essential in the biosynthesis of plant quinones, such as ubiquinone-9 (UQ-9) and plastoquinone-9 (PQ-9) [PMID 12437513]. Plastoquinone and ubiquinone are known to be major prenylquinones in plants. Plastoquinone is essential for photosynthetic electron transfer in the chloroplast and ubiquinone is essential for respiratory electron transfer in the mitochondrion. Both quinones have the isoprenylated tail in the quinone structure moiety and the length of the prenyl side chain differs between species. Most plants possess nine or 10 units of the isoprenoid side chain of plastoquinone and ubiquinone: Arabidopsis contains PQ-9 and UQ-9. Two polyprenyl diphosphate synthases catalyzing this reaction have been identified in Arabidopsis (SPS1 and SPS2). SPS1 was shown to catalyze the formation of a range of polyprenyl diphosphate products when incubated in the presence of isopentenyl diphosphate and (2E,6E)-farnesyl diphosphate or geranylgeranyl diphosphate [PMID 15653808].
